FGFR1
Type: protein
Organism: Homo sapiens
Identifier: P11362
Protein name: Fibroblast growth factor receptor 1

Targets:
- FGFR1 up-regulates MAP2K1 (indirect). PMID 12270934
- FGFR1 up-regulates MEK1/2 (protein family) (indirect). PMID 12270934
- FGFR1 down-regulates the activity of Non-structural protein 2 (Replicase polyprotein 1ab, Severe acute respiratory syndrome-related coronavirus) by chemical inhibition. PMID 18620382
- FGFR1 up-regulates the activity of ACAT1 by phosphorylation at Tyr407. PMID 27867011
- FGFR1 up-regulates the activity of AMOTL2 by phosphorylation at Tyr107. PMID 21937427
- FGFR1 up-regulates BCAR1 by phosphorylation at Tyr306, Tyr128, Tyr249, Tyr410, Tyr327. PMID 12601080, PMID 11019781
- FGFR1 up-regulates FGFR1 by phosphorylation at Tyr280, Tyr766, Tyr585, Tyr730, Tyr463, Tyr307, Tyr154, Tyr583, Tyr605, Tyr653, Tyr654. PMID 12601080, PMID 19224897, PMID 8622701, PMID 8443592
- FGFR1 up-regulates the activity of FRS2 by phosphorylation at Tyr196. PMID 25394172, PMID 9182757
- FGFR1 up-regulates LDHA by phosphorylation at Tyr83, Tyr10. PMID 21969607
- FGFR1 up-regulates the activity of PCDH15 by phosphorylation. PMID 30061390
- FGFR1 up-regulates PDK1 by phosphorylation at Tyr244, Tyr136, Tyr243. PMID 22195962
- FGFR1 up-regulates the activity of PDPK1 by phosphorylation. PMID 22195962
- FGFR1 up-regulates the activity of PGAM1 by phosphorylation. PMID 23653202
- FGFR1 down-regulates CTTN by phosphorylation at Tyr446. PMID 12601080
- FGFR1 down-regulates the activity of PDP1 by phosphorylation at Tyr94. PMID 24962578
- FGFR1 down-regulates SYNCRIP by phosphorylation at Tyr373. PMID 12601080